# PRR20E
Organism: Homo sapiens
Identifier: P86478
Protein name: Proline-rich protein 20E

Regulation collected from pathway and interaction resources:
1. Binding partners, no direction known: FOXP3 [HINT, HuRI, IntAct; PMID 25910212, 29892012, 31515488]

Intercellular roles and location: intracellular